beta-glucan degradation locus of Bacteroides ovatus (PUL0526)

Experimentally studied polysaccharide utilization locus (dbCAN-PUL).
Substrate: beta-glucan
Direction: degradation
Organism: Bacteroides ovatus
Genome: NZ_CP012938.1, 4323087-4335455
Loci: Bovatus_03419-Bovatus_03424
Evidence: microarray, qPCR
PMID: 22205877
CAZyme families: GH3,GH30_3
Paper: Recognition and degradation of plant cell wall polysaccharides by two human gut symbionts. 22205877, PLoS Biol. 2011 Dec;9(12):e1001221. doi: 10.1371/journal.pbio.1001221. Epub 2011 Dec 20.

Symbiotic bacteria inhabiting the human gut have evolved under intense pressure to utilize complex carbohydrates, primarily plant cell wall glycans in our diets. These polysaccharides are not digested by human enzymes, but are processed to absorbable short chain fatty acids by gut bacteria. The Bacteroidetes, one of two dominant bacterial phyla in the adult gut, possess broad glycan-degrading abilities. These species use a series of membrane protein complexes, termed Sus-like systems, for catabolism of many complex carbohydrates. However, the role of these systems in degrading the chemically diverse repertoire of plant cell wall glycans remains unknown. Here we show that two closely related human gut Bacteroides, B. thetaiotaomicron and B. ovatus, are capable of utilizing nearly all of the major plant and host glycans, including rhamnogalacturonan II, a highly complex polymer thought to be recalcitrant to microbial degradation. Transcriptional profiling and gene inactivation experiments revealed the identity and specificity of the polysaccharide utilization loci (PULs) that encode individual Sus-like systems that target various plant polysaccharides. Comparative genomic analysis indicated that B. ovatus possesses several unique PULs that enable degradation of hemicellulosic polysaccharides, a phenotype absent from B. thetaiotaomicron. In contrast, the B. thetaiotaomicron genome has been shaped by increased numbers of PULs involved in metabolism of host mucin O-glycans, a phenotype that is undetectable in B. ovatus. Binding studies of the purified sensor domains of PUL-associated hybrid two-component systems in conjunction with transcriptional analyses demonstrate that complex oligosaccharides provide the regulatory cues that induce PUL activation and that each PUL is highly specific for a defined cell wall polymer. These results provide a view of how these species have diverged into different carbohydrate niches by evolving genes that target unique suites of available polysaccharides, a theme that likely applies to disparate bacteria from the gut and other habitats.

Genes in order:

Bovatus_RS16640, 1-1644 (+): signal transduction protein, HTH_7
Bovatus_RS16645, 1854-4859 (+): transporter, TC 1.B.14.6.1
Bovatus_RS16650, 4859-6394 (+): RagB/SusD family nutrient uptake outer membrane protein
Bovatus_RS16655, 6426-7916 (+): CAZyme, GH30_3
Bovatus_RS16660, 7939-9936 (+): signal transduction protein, Y_Y_Y
Bovatus_RS16665, 10123-12369 (+): CAZyme, GH3